SynGO synapse annotation of Lrrtm1
GO-CAM causal activity model. Organism: Rattus norvegicus.
Rationale: Figure 1j, 2: confocal imaging of immunofluorescence labeling for LRRTM1, Bassoon (BSN) and PSD-95 (DLG4) in hippocampal neurons from rat brain cryosections showed localization was "opposed to the presynaptic marker Bassoon, confirming a postsynaptic localization." Localization to dendritic spines was confirmed at higher magnification (Fig. 2). Based on the known transmembrane topology of this protein, "integral component of ... membrane" term was selected.. Experimental description: M&M: "Immunofluorescent staining for synaptic proteins in hippocampal sections was performed in 16 μm-thick cryosections from rat brains perfused with 2% paraformaldehyde (PFA) solution." antibody: sheep Anti-LRRTM1, R&D Systems, Cat #AF4897; RRID: AB_10643427
Gene products: Lrrtm1

Annotated activities:
1. activity of Lrrtm1 [confocal microscopy, immunodetection assay: PMID 29983322]
   occurs in: postsynaptic membrane (part of glutamatergic synapse (part of hippocampal formation)) [PMID 29983322]